Automatic matches of the figure's words to Homo sapiens gene names (unchecked): SMAD1, SMAD5, SMAD4, ISL1

Caption: The BMP pathway in cardiomyocyte differentiation. The BMP signaling cascade begins with the binding of BMP ligands to type I and II transmembrane receptors. Phosphorylation of the receptors leads to the phosphorylation of SMADs, which then interact with SMAD4 and translocate into the nucleus to promote gene expression. Phosphorylated SMADs also phosphorylate p38 from the MAPK signaling pathway, which in turn phosphorylate ISL1 and prevent proteasomal degradation of ISL1, resulting in ISL1 translocation into the nucleus to turn on cardiomyocyte-specific genes. Additionally, Casein kinase 2 (CK2) phosphorylates, NKX2.5, and the phosphorylated active NKX2.5 interacts with SMAD4 to translocate NKX2.5 into the nucleus to turn on cardiomyocyte-specific genes. Created with BioRender.com
Paper: Signaling Pathways Governing Cardiomyocyte Differentiation. Isaiah K. Mensah, et al. Genes (Basel). 2024 Jun;15(6). PMC11202427, F1
Pathway figure: BMP pathway in cardiomyocyte differentiation
